malformed, Male reproductive tract leads to Decrease, Fertility
Key event relationship 808, AOP-Wiki
Upstream event: malformed, Male reproductive tract
Downstream event: Decrease, Fertility

Part of:
- HMG-CoA reductase inhibition leading to decreased fertility (AOP 124)